Caption: Protein and oil metabolism pathways in plant cells at 40 DPA. Proposed mode illustrates the interplay between nitrogen source absorption and protein synthesis (blue background), carbon source utilization (yellow background), and fatty acid degradation (red background), highlighting key genes and metabolic intermediates involved in these processes. Black bold font represents intermediate substances, red font represents up-regulated genes, blue font represents down-regulated genes and italics represent reaction sites. G-6-P: glucose-6-phosphate; DHAP: dihydroxyacetone phosphate; G-3-P: 3-phosphoglycerate; PGI: phosphoglucose isomerase; PFK: 6-phosphofructokinase; FBA: fructose-1,6-bisphosphoacetase; TPI: triphosphoisomerase; GAPDH:glycerol-3-phosphate dehydrogenase; PGK: phosphoglycerate kinase, PGAM: phosphoglycerate mutase; PEP: phosphoenolpyruvic acid; PKP: plastid pyruvate kinase; PEPCase: phosphoenolpyruvate carboxylase; TCA: tricarboxylic acid cycle; OAA: oxaloacetic acid; GDH2: glutamate dehydrogenase 2; GS: glutamine synthetase; NIR1: nitrite reductase 1; NR2: nitrate reductase 2; GOGAT: glutamate synthase; ASP: aspartate aminotransferase; ALAAT: alanine aminotransferase; α-PDH: α-pyruvate dehydrogenase; β-PDH: β-pyruvate dehydrogenase; DHLAT: dihydrolipoamide acetyltransferase; α-CT: α-carboxyl transferases; BCCP1: biotin carboxyl binding protein 1; KAS III: β-Ketoacyl-ACP synthase III; MCAMT: malonyl CoA-acyl carrier protein transacylase; KAS I: β-Ketoacyl-ACP synthase I; ENR1: enoyl-ACP-reductase 1; FATB: fatty acyl-ACP thioesterases B; KAS II: β-Ketoacyl-ACP synthase II; FATA: fatty acyl-ACP thioesterases A; SAD 6: stearoyl-[ACP]-desaturase 6; LACS: long-chain acyl-CoA synthetase; GDSL: ABCAT: ABC acyl transporter; OLE: oleosin; TAG: triacylglycerol; FFAs: free fatty acids. (For interpretation of the references to colour in this figure legend, the reader is referred to the web version of this article.)
Paper: Integrated transcriptomic and metabolomic analysis reveals drivers of protein and oil variation in cottonseed. Chaoze Zhou, et al. Food Chem (Oxf). 2025 Dec;11(NA). PMC12270017, F4
Pathway figure: Protein and oil metabolism pathways in plant cells at 40 DPA
